MNXR199291: reaction in the MetaNetX namespace

Reaction: strychnine = 10-hydroxystrychnine
Not balanced or not checked.
Compounds:
- strychnine (MNXM12963; chebi:90700), C21H23N2O2, charge 1, SMILES O=C1C[C@@H]2OCC=C3C[NH+]4CC[C@]56C7=CC=CC=C7N1[C@H]5[C@H]2[C@H]3C[C@H]46
- 10-hydroxystrychnine (MNXM1411825; chebi:231754), C21H23N2O3, charge 1, SMILES O=C1C[C@@H]2OCC=C3C[NH+]4CC[C@]56C7=CC(O)=CC=C7N1[C@H]5[C@H]2[C@H]3C[C@H]46

The same reaction in each source database:
- KEGG R13338: Strychnine <=> 10-Hydroxystrychnine
